MNXR205852: reaction in the MetaNetX namespace

Reaction: isoniazid (MNXM4018) [side 1] = isoniazid (MNXM4018) [side 2]
Mass and charge balanced. Transport between compartments.

The same reaction in each source database:
- VMH ISNZDp: Isoniazid [extracellular] => Isoniazid [cytosol]
- VMH ISNZDppp: Isoniazid [periplasm] => Isoniazid [cytosol]
- VMH ISNZDtex: Isoniazid [extracellular] => Isoniazid [periplasm]
